LMP2
Type: protein
Organism: Human herpesvirus 4 strain B95-8
Identifier: P13285
Protein name: Latent membrane protein 2

Targets:
1. LMP2 (Latent membrane protein 2, Human herpesvirus 4 strain B95-8) destabilizes IFNAR (complex) (indirect). PMID 19718044
2. LMP2 (Latent membrane protein 2, Human herpesvirus 4 strain B95-8) destabilizes IFNGR2/INFGR1 (complex) (indirect). PMID 19718044